Aldosterone mediates activation of the thiazide-sensitive Na-Cl cotransporter through an SGK1 and WNK4 signaling pathway
Aldosterone mediates activation of the thiazide-sensitive Na-Cl cotransporter through an SGK1 and WNK4 signaling pathway. David J. Rozansky, et al. J Clin Invest. 2009 Sep 1;119(9):2601-2612. PMC2735908, F8

WNK4 kinase inhibits NCC activity. Multiple secondary messengers modulate WNK4 action. L-WNK1 inhibits WNK4, but is suppressed by ks-WNK1. L-WNK1 also phosphorylates OSR1/SPAK, thereby activating NCC. Symbols are as in Figure ; secondary messenger proteins and ion transporter sizes vary relative to their proposed activity. (A) Our results suggest that SGK1, induced transcriptionally by aldosterone and activated by PI3K, negatively regulates WNK4’s action on NCC by phosphorylating 2 C-terminal serines of WNK4. SGK1 also positively effects ENaC and ROMK activity in the cortical collecting duct (CCD) through regulatory pathways that include SGK1. (B) Schematic proposal of renal response to hypovolemia, through hyperreninemia and/or stimulation of angiotensin II and aldosterone. Here SGK1 and WNK1 target similar C-terminal WNK4 serines for phosphorylation, relieving the WNK4 inhibitory effect on NCC, increasing NCC-mediated Na+/Cl– cotransport (shown by arrow thickness) while diminishing the regulatory value of SGK1 and other mechanisms in the CCD that lead to K+ secretion. (C) Schematic proposal of renal response to aldosterone stimulation by hyperkalemia. In the DCT there is upregulation of ks-WNK1 activity, which — by squelching L-WNK1 — leads to heightened WNK4 activity, low SPAK/OSR1 activity, and reduced NCC-mediated NaCl transport. We surmise that SGK1 has a transient effect on WNK4 with downstream ENaC and ROMK activation by SGK1 and other aldosterone-sensitive mechanisms, restoring potassium balance without affecting extracellular volume.

Possible Homo sapiens genes, matched automatically to the figure's text: WNK4, WNK1, SGK1, PDK2, DCT, OSR1
